# MAGUK p55 subfamily member 3
KEGG ortholog K24049
Symbol: MPP3

## Pathways
IgSF CAM signaling (map04517)

## Functional classification
KEGG Orthology (KO) > Brite Hierarchies > Protein families: signaling and cellular processes > Domain-containing proteins not elsewhere classified
Domain-containing proteins not elsewhere classified > PDZ domain-containing proteins > MAGUK family proteins

## Genes in model organisms
Homo sapiens (human): MPP3
Mus musculus (house mouse): Mpp3
Caenorhabditis elegans (nematode): magu-1
Rattus norvegicus (rat): Mpp3, Mpp7
Danio rerio (zebrafish): mpp3a, mpp3b

## References
Smith SA et al. Isolation of a gene (DLG3) encoding a second member of the discs-large family on chromosome 17q12-q21. Genomics 31:145-50 (1996) PMID:8824795
